4-amino-4-deoxy-alpha-L-arabinopyranosyl ditrans,octacis-undecaprenyl phosphate:lipid IVA 4-amino-4-deoxy-beta-L-arabinopyranosyltransferase
KEGG reaction R09773

Equation:
Undecaprenyl phosphate alpha-L-Ara4N + 2,3,2'3'-Tetrakis(3-hydroxytetradecanoyl)-D-glucosaminyl-1,6-beta-D-glucosamine 1,4'-bisphosphate <=> Lipid IIA + di-trans,poly-cis-Undecaprenyl phosphate

Compounds:
  2,3,2'3'-Tetrakis(3-hydroxytetradecanoyl)-D-glucosaminyl-1,6-beta-D-glucosamine 1,4'-bisphosphate (C04919, C68H130N2O23P2)
  Undecaprenyl phosphate alpha-L-Ara4N (C16157, C60H100NO7P)
  di-trans,poly-cis-Undecaprenyl phosphate (C17556, C55H91O4P)
  Lipid IIA (C19884, C73H139N3O26P2)

Substrate-product pairs:
  2,3,2'3'-Tetrakis(3-hydroxytetradecanoyl)-D-glucosaminyl-1,6-beta-D-glucosamine 1,4'-bisphosphate / Lipid IIA (RC00005)
  Undecaprenyl phosphate alpha-L-Ara4N / di-trans,poly-cis-Undecaprenyl phosphate (RC00005)

Pathways:
  Lipopolysaccharide biosynthesis (map00540)

Enzymes:
  lipid IVA 4-amino-4-deoxy-L-arabinosyltransferase (EC 2.4.2.43)

Orthologs:
  4-amino-4-deoxy-L-arabinose transferase (arnT, pmrK, K07264): E. coli arnT
